SynGO synapse annotation of Agap1
GO-CAM causal activity model. Organism: Rattus norvegicus.
Rationale: Figure 2: AGAP1 is enriched in synaptosomal biochemical fractions, but co-localizes with synaptic marker proteins at only 15% of puncta in confocal fluorescence microscopy of cultured hippocampal neurons. Figure 3: Strong co-localization with AP3 showed AGAP1 localized to endosomal compartments in dendrites in E18 hippocampal neurons.. Experimental description: "Bloc1s8sdy/sdy (sandy) mice have the C57/B6 genetic background, and were previously described (Larimore et al., 2014)." "Synaptosomes were prepared from postnatal-day (P) 23 WT mice" "Hippocampal neurons were cultured form embryonic day (E) 18 Sprague-Dawley rat embryos dissected from pregnant rats" "The polyclonal rabbit antibody against the C-terminus of AGAP1 was previously characterized, and shown to be specific for AGAP1 (Nie et al., 2002, 2003, 2005). It recognizes both human and rodent AGAP1, is specific for AGAP1, and does not cross react with AGAP2 or other proteins (Nie et al., 2002, 2003; Xia et al., 2003). "
Gene products: Agap1

Annotated activities:
1. activity of Agap1 [PMID 27713690]
   occurs in: postsynaptic endosome [PMID 27713690]